# ARO10, phenylpyruvate decarboxylase ARO10 (Saccharomyces cerevisiae S288c)

Lipid-related gene in the LIPID MAPS Proteome Database (LMP006858). Gene ID 851987. UniProt Q06408.

Synonyms: -
EC Number: 4.1.1.43
Catalytic Activity: 3-(indol-3-yl)pyruvate = 2-(indol-3- yl)acetaldehyde + CO(2).
Catalytic Activity: A 2-oxo acid = an aldehyde + CO(2).
Catalytic Activity: Phenylpyruvate = phenylacetaldehyde + CO(2).
Cofactor: Name=Mg(2+); Xref=ChEBI:CHEBI:18420; Evidence= ; Note=Binds 1 Mg(2+) per subunit. ;
Cofactor: Name=Mg(2+); Xref=ChEBI:CHEBI:18420; Evidence={ECO:0000250}; Note=Binds 1 Mg(2+) per subunit. {ECO:0000250};
Cofactor: Name=thiamine diphosphate; Xref=ChEBI:CHEBI:58937; Evidence={ECO:0000250}; Note=Binds 1 thiamine pyrophosphate per subunit. {ECO:0000250};
Cofactor: Name=thiamine diphosphate; Xref=ChEBI:CHEBI:58937; Evidence= ; Note=Binds 1 thiamine pyrophosphate per subunit. ;
Function: One of five 2-oxo acid decarboxylases (PDC1, PDC5, PDC6, ARO10, and THI3) involved in amino acid catabolism. The enzyme catalyzes the decarboxylation of amino acids, which, in a first step, have been transaminated to the corresponding 2-oxo acids (alpha-keto-acids). In a third step, the resulting aldehydes are reduced to alcohols, collectively referred to as fusel oils or alcohols. Its preferred substrates are the transaminated amino acids, phenylalanine, tryptophan, (and probably tyrosine), but also isoleucine, whereas leucine is a low efficiency and valine and pyruvate are no substrates. In analogy to the pyruvate decarboxylases the enzyme may in a side-reaction catalyze condensation (or carboligation) reactions leading to the formation of 2-hydroxy ketone, collectively called acyloins. {ECO:0000269 PubMed:10207060, ECO:0000269 PubMed:10753893, ECO:0000269 PubMed:12499363}.
Induction: Expression is induced by the presence of aromatic amino acids and the lack of preferred nitrogen sources (e.g. ammonia, glutamine) and requires the transcription activator ARO80.
Pathway: Amino-acid degradation; Ehrlich pathway.
Similarity: Belongs to the TPP enzyme family
Similarity: Belongs to the TPP enzyme family. {ECO:0000305}.
Subcellular Location: Cytoplasm .
Subcellular Location: Cytoplasm {ECO:0000269 PubMed:14562095}.
KEGG pathways: Metabolic pathways; Phenylalanine metabolism
BioCyc pathways: isoleucine degradation; isoleucine degradation II; leucine degradation; leucine degradation III; methionine degradation III; phenylalanine degradation; phenylalanine degradation II (anaerobic); phenylalanine degradation III; tryptophan degradation VIII (to tryptophol)
GO function: carboxy-lyase activity (IMP); magnesium ion binding (IEA); phenylpyruvate decarboxylase activity (IDA); thiamine pyrophosphate binding (IEA)
GO process: L-phenylalanine catabolic process (IDA); aromatic amino acid family catabolic process to alcohol via Ehrlich pathway (IGI); branched-chain amino acid catabolic process to alcohol via Ehrlich pathway (IGI); leucine catabolic process (IMP); methionine catabolic process to 3-methylthiopropanol (IMP); tryptophan catabolic process (IGI); tyrosine catabolic process (IEA)
GO component: cytoplasm (IEA)
Domains: DHS-like NAD/FAD-binding domain; Thiamin diphosphate-binding fold; Thiamine pyrophosphate (TPP)-dependent enzyme; Thiamine pyrophosphate enzyme, C-terminal TPP-binding; Thiamine pyrophosphate enzyme, N-terminal TPP-binding domain; Thiamine pyrophosphate enzyme, central domain